MNXR134997: Ethylamine transport in via proton symport

Reaction: PMF [side 1] + ethylamine [side 1] = PMF [side 2] + ethylamine [side 2]
Mass and charge balanced. Transport between compartments.
Compounds:
- PMF (MNXM01; mnx:PMF), H, charge 1, SMILES [H+]
- ethylamine (MNXM924; chebi:566789), C2H8N, charge 1, SMILES CC[NH3+]

The same reaction in each source database:
- ModelSEED rxn05710 (Ethylamine transport in via proton symport): H+ [outside] + Ethylamine [outside] = H+ [inside] + Ethylamine [inside]
